MNXR103907: RE3443

Reaction: acetyl-CoA (MNXM1104266) + 3(S),10(R)-OH-octadeca-6-trans-4,12-cis-trienoyl-CoA (MNXM162894) = CoA (MNXM727276) + 3-oxo-5(S),12(R)-dihydroxy-eicosa-8-trans-6,14-cis-trienoyl-CoA (MNXM728926)
Mass and charge balanced.
Compounds:
- acetyl-CoA (MNXM1104266; chebi:57288), C23H34N7O17P3S, charge -4, SMILES CC(=O)SCCNC(=O)CCNC(=O)[C@H](O)C(C)(C)COP(=O)([O-])OP(=O)([O-])OC[C@H]1O[C@@H](N2C=NC3=C2N=CN=C3N)[C@H](O)[C@@H]1OP(=O)([O-])[O-]
- 3(S),10(R)-OH-octadeca-6-trans-4,12-cis-trienoyl-CoA (MNXM162894; biggM:CE5967), C39H60N7O19P3S, charge -4, SMILES CCCCC/C=C\CC(O)CC/C=C/C=C\[C@@H](O)CC(=O)SCCNC(=O)CCNC(=O)C(O)C(C)(C)COP(=O)([O-])OP(=O)([O-])OCC1O[C@H](N2C=NC3=C2N=CN=C3N)C(O)C1OP(=O)([O-])[O-]
- CoA (MNXM727276; chebi:57287), C21H32N7O16P3S, charge -4, SMILES CC(C)(COP(=O)([O-])OP(=O)([O-])OC[C@H]1O[C@@H](N2C=NC3=C2N=CN=C3N)[C@H](O)[C@@H]1OP(=O)([O-])[O-])[C@@H](O)C(=O)NCCC(=O)NCCS
- 3-oxo-5(S),12(R)-dihydroxy-eicosa-8-trans-6,14-cis-trienoyl-CoA (MNXM728926; biggM:CE5966), C41H62N7O20P3S, charge -4, SMILES CCCCC/C=C\CC(O)CC/C=C/C=C\[C@@H](O)CC(=O)CC(=O)SCCNC(=O)CCNC(=O)C(O)C(C)(C)COP(=O)([O-])OP(=O)([O-])OCC1O[C@H](N2C=NC3=C2N=CN=C3N)C(O)C1OP(=O)([O-])[O-]

The same reaction in each source database:
- BiGG RE3443M (RE3443): Acetyl-CoA + 3(S),10(R)-OH-octadeca-6-trans-4,12-cis-trienoyl-CoA = Coenzyme A + 3-oxo-5(S),12(R)-dihydroxy-eicosa-8-trans-6,14-cis-trienoyl-CoA
- BiGG RE3443X (RE3443): Acetyl-CoA + 3(S),10(R)-OH-octadeca-6-trans-4,12-cis-trienoyl-CoA = Coenzyme A + 3-oxo-5(S),12(R)-dihydroxy-eicosa-8-trans-6,14-cis-trienoyl-CoA
